(Gal)1 (Glc)1 (GlcA)1 (GlcN)1 (Cer)1
KEGG glycan G07450

Properties
- Mass: 661.6 (Cer)
- Composition: (Gal)1 (Glc)1 (GlcA)1 (GlcN)1 (Cer)1

Cross-references
- CCSD
- GlyTouCan: G39631YU
- JCGGDB: JCGG-STR002430
